# Ibandronic acid
KEGG drug group DG00785

Class
- Musculo-skeletal system agent
- DG03232  Osteoporosis agent
- DG01600  Bisphosphonate

Members
- D08056  Ibandronic acid (INN)
- D04486  Ibandronate sodium (USAN); Ibandronate sodium hydrate (JAN)  <JP/US>

Comment
- ATC code: M05BA06
